Organism: Oryza sativa subsp. japonica (Rice)

Sub-pathway: FAD from FMN
Step 1 of 1: FAD synthetase, chloroplastic, gene RIBF (Os03g0801700), UniProt Q10BX9, EC 2.7.7.2
  FMN + ATP + H(+) = FAD + diphosphate [RHEA:17237]
  Cofactors: Mg(2+)
  Location: Plastid, chloroplast
  Function: Catalyzes the adenylation of flavin mononucleotide (FMN) to form flavin adenine dinucleotide (FAD) coenzyme.

Pathway: FAD biosynthesis (cofactor biosynthesis) in Oryza sativa subsp. japonica (Rice).
